Possible Homo sapiens genes, matched automatically to the figure's text: G6PD, PC, PGLS, PGD, RPE, RPIA, PCYT2, CEPT1, PTDSS2, PTDSS1, CHPT1

Caption: Predicted synthetic lethal gene pairs in TCA cycle (A), phosphatidylserine biosynthesis (B) and pentose-phosphate pathway (C). Red arrows represent predicted synthetic lethality. In (A) SDH undergoes loss of heterozygosity resulting in a complete loss-of-function in paragangliomas and pheochromocytomas; in (B) PTDSS2, CEPT1 and PCYT2 undergo chromosomal deletions in testicular cancer (PTDSS2), pheochromocytoma (CEPT1) and renal cell carcinoma (PCYT2); in (C) RPE undergo chromosomal deletions in several cancer types, including adrenocortical carcinoma and head and neck squamous cell carcinoma. In all cases, the targeting of the corresponding synthetic lethal partner is expected to selectively affect proliferation of the cancer cells.
Paper: Predicting selective drug targets in cancer through metabolic networks. Ori Folger, et al. Mol Syst Biol. 2011;7:501-501. PMC3159974, F4
Pathway figure: Predicted synthetic lethal gene pairs in TCA cycle (A), phosphatidylserine biosynthesis (B) and pentose-phosphate pathway (C)
